PRKAB1: innate immunity interactions
Curated in InnateDB. Organism: Homo sapiens.

ARG1 physically associates with PRKAB1 (physical association). anti tag coimmunoprecipitation, epithelial cell, embryonic kidney cell line, PMID 20562859